Pathway figure: Working model for the NOX dependence of TNFA production by the liver following I/R injury
Paper: Hepatocytes produce TNF-α following hypoxia-reoxygenation and liver ischemia-reperfusion in a NADPH oxidase- and c-Src-dependent manner. Netanya Y. Spencer, et al. Am J Physiol Gastrointest Liver Physiol. 2013 Jul 1;305(1):G84-G94. PMC3725690, F6
Possible Homo sapiens genes, matched automatically to the figure's text: RAC1, NOX1, RAC2

Caption: Working model for the NOX dependence of TNF-α production by the liver following I/R injury. We propose that the hepatocyte is one of the first cell types to respond to I/R injury by secreting low levels of NOX1/2-dependent TNF-α, priming Kupffer cells to mount an increased inflammatory response including high levels of TNF-α production. In this context, both hepatocyte Rac1/Nox1 and/or Rac1/Nox2 can contribute to ROS production by the hepatocyte, which activates c-Src and NF-κB pathways to induce TNF-α production by the hepatocyte. As in other cell types (), c-Src in the hepatocyte appears to potentiate H/R-induced NOX-mediated ROS production in the hepatocyte. On the basis of our Kupffer cell-depletion experiments on the various NOX KO backgrounds, we propose that, in vivo, Kupffer cell-derived factors repress a partially NOX2-dependent pathway (labeled “Anti-inflammatory”) that otherwise would inhibit NOX1 activity in the liver. In vivo, this anti-inflammatory pathway may limit NOX1 activity in hepatocytes. In cultured primary hepatocytes (i.e., ex vivo), where this extrinsic factor is absent, NOX1 predominates as the pathway to activate TNF-α following H/R in the absence of other hepatic cell types. In NOX1 KO mice, NOX2 in the hepatocyte compensates for the loss of NOX1, and I/R responses are similar to WT animals. In NOX2 KO mice, NOX1 can still lead to low levels of acute-phase TNF-α production following I/R; however, the amplification of proinflammatory responses by the Kupffer cells is absent since NOX2 is the predominant NOX in this cell type. In Nox1/2 double-KO mice, ROS-dependent signaling that activates much of the TNF-α response following I/R is absent. In WT mice lacking Kupffer cells, a NOX2-dependent anti-inflammatory state is induced by the lack of Kupffer cell-secreted proinflammatory factors, and I/R-mediated TNF-α responses are attenuated. In NOX1 KO animals lacking Kupffer cells, the NOX2-dependent anti-inflammatory state is maintained, whereas Kupffer cell proinflammatory contributions are eliminated, leading to diminished I/R-mediated plasma TNF-α levels. In NOX2 KO Kupffer cell depleted animals, the NOX2-dependent anti-inflammatory state is no longer present and this transitions to a proinflammatory state raising both the baseline and I/R-induced TNF-α production by hepatocytes and potentially other non-Kupffer hepatic cell types. In this case (the absence of NOX2 and Kupffer cells), NOX1 activity may increase in the hepatocyte and/or other cell types, leading to enhanced NOX1-dependent production of TNF-α. In NOX1/2 double-KO animals depleted for Kupffer cells, the proinflammatory state caused by absence of both NOX2 and Kupffer cells is attenuated since NOX1 is not present to induce TNF-α production.
